Monoglucosyl-1,2 diisopentadecanoylglycerol (cpd15743) in ModelSEED biochemistry

formula C39H74O10, charge 0, mass 702.0

Formed in:
- UDP-glucose + 1,2-Diisopentadecanoyl-sn-glycerol <=> UDP + H+ + Monoglucosyl-1,2 diisopentadecanoylglycerol (rxn10286)
Consumed in:
- 0.01816 phosphatidylethanolamine ditetradecanoyl + 0.07327 phosphatidylethanolamine dihexadecanoyl + 0.02483 phosphatidylethanolamine dioctadecanoyl + 0.005699 Phosphatidylglycerol ditetradecanoyl + 0.02308 Phosphatidylglycerol dihexadecanoyl + 0.007846 Phosphatidylglycerol dioctadecanoyl + 0.05369 Diisoheptadecanoylphosphatidylethanolamine + 0.1262 Dianteisoheptadecanoylphosphatidylethanolamine + 0.008684 Diisotetradecanoylphosphatidylethanolamine + 0.1459 Diisopentadecanoylphosphatidylethanolamine + 0.2473 Dianteisopentadecanoylphosphatidylethanolamine + 0.0341 Diisohexadecanoylphosphatidylethanolamine + 0.008709 Triglucosyl-1,2 dipalmitoylglycerol + 0.002095 Triglucosyl-1,2 dimyristoylglycerol + 0.003029 Triglucosyl-1,2 distearoylglycerol + 0.006468 Triglucosyl-1,2 diisoheptadecanoylglycerol + 0.0152 Triglucosyl-1,2 dianteisoheptadecanoylglycerol + 0.001002 Triglucosyl-1,2 diisotetradecanoylglycerol + 0.0171 Triglucosyl-1,2 diisopentadecanoylglycerol + 0.02897 Triglucosyl-1,2 dianteisopentadecanoylglycerol + 0.004053 Triglucosyl-1,2 diisohexadecanoylglycerol + 0.01694 Diisoheptadecanoylphosphatidylglycerol + 0.03982 Dianteisoheptadecanoylphosphatidylglycerol + 0.002726 Diisotetradecanoylphosphatidylglycerol + 0.04589 Diisopentadecanoylphosphatidylglycerol + 0.07776 Dianteisopentadecanoylphosphatidylglycerol + 0.01074 Diisohexadecanoylphosphatidylglycerol + 0.01447 Diglucosyl-1,2 dipalmitoylglycerol + 0.003517 Diglucosyl-1,2 dimyristoylglycerol + 0.004989 Diglucosyl-1,2 distearoylglycerol + 0.0107 Diglucosyl-1,2 diisoheptadecanoylglycerol + 0.02515 Diglucosyl-1,2 dianteisoheptadecanoylglycerol + 0.001682 Diglucosyl-1,2 diisotetradecanoylglycerol + 0.02855 Diglucosyl-1,2 diisopentadecanoylglycerol + 0.04838 Diglucosyl-1,2 dianteisopentadecanoylglycerol + 0.006735 Diglucosyl-1,2 diisohexadecanoylglycerol + 0.01119 Monoglucosyl-1,2 dipalmitoylglycerol + 0.00276 Monoglucosyl-1,2 dimyristoylglycerol + 0.003807 Monoglucosyl-1,2 distearoylglycerol + 0.008216 Monoglucosyl-1,2 diisoheptadecanoylglycerol + 0.01931 Monoglucosyl-1,2 dianteisoheptadecanoylglycerol + 0.00132 Monoglucosyl-1,2 diisotetradecanoylglycerol + 0.02224 Monoglucosyl-1,2 diisopentadecanoylglycerol + 0.03768 Monoglucosyl-1,2 dianteisopentadecanoylglycerol + 0.005208 Monoglucosyl-1,2 diisohexadecanoylglycerol + 0.002845 Palmitoyllysylphophatidylglycerol + 0.0006934 Myristoyllysylphophatidylglycerol + 0.0009777 Stearoyllysylphophatidylglycerol + 0.0021 Isoheptadecanoyllysylphophatidylglycerol + 0.004935 Anteisoheptadecanoyllysylphophatidylglycerol + 0.0003316 Isotetradecanoyllysylphophatidylglycerol + 0.005621 Isopentadecanoyllysylphophatidylglycerol + 0.009523 Anteisopentadecanoyllysylphophatidylglycerol + 0.001324 Isohexadecanoyllysylphophatidylglycerol + 0.0005977 Palmitoylcardiolipin (B. subtilis) + 0.0001484 Myristoylcardiolipin (B. subtilis) + 0.0002022 Stearoylcardiolipin (B. subtilis) + 0.0004375 Isoheptadecanoylcardiolipin (B. subtilis) + 0.001028 Anteisoheptadecanoylcardiolipin (B. subtilis) + 0.001192 Isopentadecanoylcardiolipin (B. subtilis) + 0.002019 Anteisopentadecanoylcardiolipin (B. subtilis) + 0.0002781 Isohexadecanoylcardiolipin (B. subtilis) <=> Lipid composition of B. subtilis (rxn10201)
- UDP-glucose + Monoglucosyl-1,2 diisopentadecanoylglycerol <=> UDP + H+ + Diglucosyl-1,2 diisopentadecanoylglycerol (rxn10277)
- 0.0115188 Phosphatidylglycerol ditetradecanoyl + 0.0466491 Phosphatidylglycerol dihexadecanoyl + 0.0158583 Phosphatidylglycerol dioctadecanoyl + 0.0176025 Triglucosyl-1,2 dipalmitoylglycerol + 0.00423439 Triglucosyl-1,2 dimyristoylglycerol + 0.00612218 Triglucosyl-1,2 distearoylglycerol + 0.0130731 Triglucosyl-1,2 diisoheptadecanoylglycerol + 0.0307221 Triglucosyl-1,2 dianteisoheptadecanoylglycerol + 0.00202523 Triglucosyl-1,2 diisotetradecanoylglycerol + 0.0345623 Triglucosyl-1,2 diisopentadecanoylglycerol + 0.0585539 Triglucosyl-1,2 dianteisopentadecanoylglycerol + 0.00819188 Triglucosyl-1,2 diisohexadecanoylglycerol + 0.0342389 Diisoheptadecanoylphosphatidylglycerol + 0.0804838 Dianteisoheptadecanoylphosphatidylglycerol + 0.00550976 Diisotetradecanoylphosphatidylglycerol + 0.0927524 Diisopentadecanoylphosphatidylglycerol + 0.157168 Dianteisopentadecanoylphosphatidylglycerol + 0.0217076 Diisohexadecanoylphosphatidylglycerol + 0.0292466 Diglucosyl-1,2 dipalmitoylglycerol + 0.00710852 Diglucosyl-1,2 dimyristoylglycerol + 0.0100837 Diglucosyl-1,2 distearoylglycerol + 0.0216267 Diglucosyl-1,2 diisoheptadecanoylglycerol + 0.0508329 Diglucosyl-1,2 dianteisoheptadecanoylglycerol + 0.00339964 Diglucosyl-1,2 diisotetradecanoylglycerol + 0.057705 Diglucosyl-1,2 diisopentadecanoylglycerol + 0.0977851 Diglucosyl-1,2 dianteisopentadecanoylglycerol + 0.0136127 Diglucosyl-1,2 diisohexadecanoylglycerol + 0.0226171 Monoglucosyl-1,2 dipalmitoylglycerol + 0.00557848 Monoglucosyl-1,2 dimyristoylglycerol + 0.00769467 Monoglucosyl-1,2 distearoylglycerol + 0.0166061 Monoglucosyl-1,2 diisoheptadecanoylglycerol + 0.0390292 Monoglucosyl-1,2 dianteisoheptadecanoylglycerol + 0.00266797 Monoglucosyl-1,2 diisotetradecanoylglycerol + 0.0449513 Monoglucosyl-1,2 diisopentadecanoylglycerol + 0.0761584 Monoglucosyl-1,2 dianteisopentadecanoylglycerol + 0.0105264 Monoglucosyl-1,2 diisohexadecanoylglycerol + 0.00575028 Palmitoyllysylphophatidylglycerol + 0.00140149 Myristoyllysylphophatidylglycerol + 0.00197612 Stearoyllysylphophatidylglycerol + 0.0042445 Isoheptadecanoyllysylphophatidylglycerol + 0.00997457 Anteisoheptadecanoyllysylphophatidylglycerol + 0.000670226 Isotetradecanoyllysylphophatidylglycerol + 0.0113611 Isopentadecanoyllysylphophatidylglycerol + 0.0192478 Anteisopentadecanoyllysylphophatidylglycerol + 0.00267606 Isohexadecanoyllysylphophatidylglycerol + 0.00120806 Palmitoylcardiolipin (B. subtilis) + 0.000299945 Myristoylcardiolipin (B. subtilis) + 0.000408685 Stearoylcardiolipin (B. subtilis) + 0.00088427 Isoheptadecanoylcardiolipin (B. subtilis) + 0.00207778 Anteisoheptadecanoylcardiolipin (B. subtilis) + 0.00240926 Isopentadecanoylcardiolipin (B. subtilis) + 0.00408078 Anteisopentadecanoylcardiolipin (B. subtilis) + 0.000562093 Isohexadecanoylcardiolipin (B. subtilis) <=> Lipid composition of B. subtilis (rxn13568)